Potential mechanism of OA ameliorating central cognitive impairment
Enhanced brain delivery of oleanolic acid by GSH-PEGylated liposomes and its amelioration of scopolamine-induced cognitive dysfunction via multi-target regulation. Yihuo Luo, et al. Int J Pharm X. 2026 Jun;11(NA). PMC12966699, F11

Schematic diagram of potential mechanism of OA ameliorating central cognitive impairment. OA interacts with PKC and PI3Kγ to activate downstream signaling cascades of mAChRs, thereby promoting ACh synthesis and release to potentiate hippocampal cholinergic neurotransmission. Additionally, OA activates MEK, which propagates signaling through the ERK/CREB/BDNF axis; this cascade enhances synaptic plasticity, as well as memory formation and consolidation. Furthermore, OA modulates IP3R to maintain intracellular Ca2+ homeostasis, alleviating ROS-induced neuronal damage and mitigating the oxidative stress state in the hippocampus. Collectively, OA may exert a multi-pathway regulatory effect to attenuate core pathological processes linked to cognitive impairment, thereby effectively ameliorating SCOP-induced central cognitive impairment. Red arrows in the diagram indicate the potential molecular targets of OA. (For interpretation of the references to colour in this figure legend, the reader is referred to the web version of this article.)

Automatic matches of the figure's words to Homo sapiens gene names (unchecked): CHAT, ACHE, BDNF
Automatic matches of the figure's words to Mus musculus gene names (unchecked): Chat, Ache, ac, ras, Bdnf
